Betaine biosynthesis via choline pathway in Rhizobium etli (strain ATCC 51251 / DSM 11541 / JCM 21823 / NBRC 15573 / CFN 42)

Class: Amine and polyamine biosynthesis

Sub-pathway: betaine aldehyde from choline (cytochrome c reductase route)
Step 1 of 1: Oxygen-dependent choline dehydrogenase, gene betA (RHE_CH01136), UniProt Q2KB43, EC 1.1.99.1, 1.2.1.8
  choline + A = betaine aldehyde + AH2 [RHEA:17433]
  betaine aldehyde + NAD(+) + H2O = glycine betaine + NADH + 2 H(+) [RHEA:15305]
  Cofactors: FAD
  Evidence for the pathway: by sequence model

Sub-pathway: betaine from betaine aldehyde
Step 1 of 1: Betaine aldehyde dehydrogenase, gene betB (RHE_CH01137), UniProt Q2KB42, EC 1.2.1.8
  betaine aldehyde + NAD(+) + H2O => glycine betaine + NADH + 2 H(+) [RHEA:15305]
  Cofactors: K(+)
  Function: Involved in the biosynthesis of the osmoprotectant glycine betaine. Catalyzes the irreversible oxidation of betaine aldehyde to the corresponding acid.
  Evidence for the pathway: by sequence model
